(E)-beta-farnesene = (2Z,4E,6E)-allofarnesene
Rhea reaction RHEA:85711

Left side:
- (E)-beta-farnesene [trans-β-farnesene]: CHEBI:10418; formula C15H24, charge 0; SMILES C=CC(=C)CC/C=C(\C)CCC=C(C)C
Right side:
- (2Z,4E,6E)-allofarnesene: CHEBI:234503; formula C15H24, charge 0; SMILES C/C=C(C)\C=C\C=C(/C)CCC=C(C)C
Reaction SMILES (left to right): C=CC(=C)CC/C=C(\C)CCC=C(C)C>>C/C=C(C)\C=C\C=C(/C)CCC=C(C)C
Status: approved, chemically balanced.
Comment: RHEA:85711 part of RHEA:85707

Enzymes curated in Swiss-Prot (5 proteins, 5 organisms):
- Botrytis cinerea (Noble rot fungus) (Botryotinia fuckeliana): aba3, Alpha-ionylideneethane synthase aba3 (Q14RS2; physiological direction left-to-right; experimental; PMID:30226766)
- Botrytis cinerea (strain B05.10) (Noble rot fungus) (Botryotinia fuckeliana): aba3, Alpha-ionylideneethane synthase aba3 (A0A384JQC9; physiological direction left-to-right; experimental; PMID:30226766, PMID:39747870)
- Rutstroemia sp. (strain NJR-2017a WRK4): ABA3, Alpha-ionylideneethane synthase ABA3 (P0DY63; physiological direction left-to-right; experimental; PMID:39747870)
- Leptosphaeria maculans (strain JN3 / isolate v23.1.3 / race Av1-4-5-6-7-8) (Blackleg fungus) (Phoma lingam): abl3, Alpha-ionylideneethane synthase abl3 (E5A7E2; physiological direction left-to-right; curator inference; PMID:31034868)
- Pyricularia oryzae (strain Y34) (Rice blast fungus) (Magnaporthe oryzae): ABA3, Alpha-ionylideneethane synthase ABA3 (L7IKV1; physiological direction left-to-right; curator inference; PMID:28469630)

Literature: PMID:30226766, PMID:39747870
